One subsystem of OptFlux repository model iMA871, a genome-scale metabolic model of an organism that the file does not name: 4 reactions and 5 genes.

- Oxidized glutathione_C20H32N6O12S2 + NADPH_C21H30N7O17P3 -> NADP(+)_C21H28N7O17P3 + Glutathione_C10H17N3O6S in the cytoplasm. glutathione-disulfide reductase (EC 1.8.1.7), encoded by g213429.
- Oxygen_O2 + Oxidized glutathione_C20H32N6O12S2 -> Hydrogen peroxide_H2O2 + Glutathione_C10H17N3O6S in the cytoplasm. Glutathione peroxidase (EC 1.11.1.9), encoded by g206591.
- L-Glutamate_C5H9NO4 + ATP_C10H16N5O13P3 + L-Cysteine_C3H7NO2S -> Orthophosphate_H3O4P + gamma-L-Glutamyl-L-cysteine_C8H14N2O5S + ADP_C10H15N5O10P2 in the cytoplasm. Gamma-glutamylcysteine synthetase (EC 6.3.2.2), encoded by g38585.
- gamma-L-Glutamyl-L-cysteine_C8H14N2O5S + Glycine_C2H5NO2 + ATP_C10H16N5O13P3 -> Orthophosphate_H3O4P + Glutathione_C10H17N3O6S + ADP_C10H15N5O10P2 in the cytoplasm. Glutathione synthetase (EC 6.3.2.3), encoded by g170255 or g50166.

Genes: g170255, g50166, g213429, g206591, g38585

Subsystem: Glutathione biosynthesis